DINNENY_EPI-RADIAL_FE-DEPRIVATION_UP
Arabidopsis thaliana, PlantGSEA

Significant up-regulation in EPI of radial  in response to iron-deprivation (Table S2 PubmedID:18436742)

Little is known about the way developmental cues affect how cells interpret their environment. We characterized the transcriptional response to high salinity of different cell layers and developmental stages of the Arabidopsis root and found that transcriptional responses are highly constrained by developmental parameters. These transcriptional changes lead to the differential regulation of specific biological functions in subsets of cell layers, several of which correspond to observable physiological changes. We showed that known stress pathways primarily control semiubiquitous responses and used mutants that disrupt epidermal patterning to reveal cell-layer¨Cspecific and inter¨Ccell-layer effects. By performing a similar analysis using iron deprivation, we identified common cell-type¨Cspecific stress responses and revealed the crucial role the environment plays in defining the transcriptional outcome of cell-fate decisions

Authors: Liming Lai and Xijin Ge
Collection: Literature

Genes (102):
ABF1, ADR1-L1, AGO1, ALDH3H1, AMY3, AO1, ARF10, AT1G02360, AT1G07160, AT1G12600, AT1G14330, AT1G17430, AT1G19210, AT1G19450, AT1G20380, AT1G65570, AT1G66180, AT1G74010, AT1G74450, AT1G80440, AT2G38820, AT3G10320, AT3G22910, AT3G26100, AT3G29075,
AT3G29430, AT3G55180, AT4G00750, AT4G11160, AT4G12840, AT4G17940, AT4G29780, AT4G32250, AT4G33150, AT4G37250, AT5G09300, AT5G14700, AT5G20170, AT5G23890, AT5G38780, AT5G42880, AT5G45190, AT5G51470, AT5G64870, BGAL4, bHLH39, CAN, CHX20, CIPK25, CLPB3,
CML37, CNI1, COPT2, COR47, CYP702A2, DFL1, DIN9, DPE1, EDA40, EMB3011, ERD10, ERF5, EXGT-A3, FAO3, FSD1, GH9B6, GONST2, hemb2, IRT3, ISA3, LEA14, LEA7, LYK5, MGT4, MLP329,
MT1C, MTPA1, MYB4, MYB7, NAS2, NAS4, OBE1, OEP16-1, ORA47, PAP27, PHS2, PIN4, PPDK, PUB18, RCP1, RDUF1, RHL41, SCC3, scpl20, scpl48, SEX1, SKP2B, UGE1, XGD1, ZIP4,
ZIP5, ZIP9
